bromodomain-containing protein 4
KEGG ortholog K11722
Symbol: BRD4

## Diseases
  Cornelia de Lange syndrome (H00631)

## Functional classification
  KEGG Orthology (KO) > Brite Hierarchies > Protein families: metabolism > Protein kinases
  KEGG Orthology (KO) > Brite Hierarchies > Protein families: genetic information processing > Transcription machinery
  KEGG Orthology (KO) > Brite Hierarchies > Protein families: genetic information processing > Chromosome and associated proteins
  Protein kinases > Serine/threonine kinases: Other > BRD family [OT]
  Transcription machinery > Eukaryotic type > RNA polymerase II system > Other transcription-related factors > Brd4/P-TEFb complex
  Chromosome and associated proteins > Eukaryotic type > Chromatin remodeling factors > Other chromatin remodeling factors

## Genes in model organisms
  Homo sapiens (human): BRD4
  Mus musculus (house mouse): Brd4
  Caenorhabditis elegans (nematode): bet-1
  Rattus norvegicus (rat): Brd4
  Danio rerio (zebrafish): brd4

## References
  Dey A et al. A bromodomain protein, MCAP, associates with mitotic chromosomes and affects G(2)-to-M transition. Mol Cell Biol 20:6537-49 (2000) doi:10.1128/MCB.20.17.6537-6549.2000
  Devaiah BN et al. BRD4 is an atypical kinase that phosphorylates serine2 of the RNA polymerase II carboxy-terminal domain. Proc Natl Acad Sci U S A 109:6927-32 (2012) doi:10.1073/pnas.1120422109
